Relations of Homo sapiens PTPRQ in HumanCyc, through Pathway Commons
The pairs below are inferred automatically from reactions and complexes. Any citations are for those, not for the pair itself.

PTPRQ catalyses a step that precedes the step catalysed by SELENOO [PMID 30270044]; TPST1 [PMID 9501187]; TPST2.